Gluconeogenesis in Sus scrofa (Pig)

Class: Carbohydrate biosynthesis

Member: Fructose-1,6-bisphosphatase 1, gene FBP1, UniProt P00636, EC 3.1.3.11
  beta-D-fructose 1,6-bisphosphate + H2O = beta-D-fructose 6-phosphate + phosphate [RHEA:11064] PMID:15767255, PMID:1313579
  Cofactors: Mg(2+)
  Regulation: Subject to complex allosteric regulation. The enzyme can assume an active R-state, or an inactive T-state. Intermediate conformations may exist. AMP acts as an allosteric inhibitor. AMP binding affects the turnover of bound substrate and not the affinity for substrate. Fructose 2,6-bisphosphate acts as a competitive inhibitor. Fructose 2,6-bisphosphate and AMP have synergistic effects.
Member: Phosphoenolpyruvate carboxykinase, cytosolic [GTP], gene PCK1, UniProt A0A4X1UM84, EC 4.1.1.32, 2.7.11.-
  oxaloacetate + GTP <=> phosphoenolpyruvate + GDP + CO2 [RHEA:10388] PMID:26792594
  L-seryl-[protein] + GTP => O-phospho-L-seryl-[protein] + GDP + H(+) [RHEA:64020]
  Cofactors: Mn(2+)
  Regulation: Phosphoenolpyruvate carboxykinase activity is regulated by acetylation and glucose levels (By similarity). The anaplerotic conversion of phosphoenolpyruvate to oxaloacetate is improved by PCK1 acetylation on Lys-91 (K91ac), Lys-473 (K473ac) and Lys-521 (K521ac) (By similarity). High glucose concentrations favor PCK1 anaplerotic activity by triggering acetylation on Lys-91 (K91ac). At low glucose levels, SIRT1-mediated deacetylation of Lys-91 promotes the cataplerotic conversion of oxaloacetate to phosphoenolpyruvate. Phosphorylation at Ser-90 reduces the binding affinity to oxaloacetate and converts the enzyme into an atypical protein kinase using GTP as donor (By similarity).
  Location: Cytoplasm, cytosol. Endoplasmic reticulum
  Evidence for the pathway: by similarity
Member: Triosephosphate isomerase, gene TPI1, UniProt Q29371, EC 5.3.1.1, 4.2.3.3
  dihydroxyacetone phosphate = methylglyoxal + phosphate [RHEA:17937]
  D-glyceraldehyde 3-phosphate <=> dihydroxyacetone phosphate [RHEA:18585]
  Location: Cytoplasm
  Function: Triosephosphate isomerase is an extremely efficient metabolic enzyme that catalyzes the interconversion between dihydroxyacetone phosphate (DHAP) and D-glyceraldehyde-3-phosphate (G3P) in glycolysis and gluconeogenesis.
  Function: It is also responsible for the non-negligible production of methylglyoxal a reactive cytotoxic side-product that modifies and can alter proteins, DNA and lipids.
  Evidence for the pathway: by sequence model
